MNXR203796: reaction in the MetaNetX namespace

Reaction: AH2 + L-thyroxine sulfate = 3,3',5'-triiodo-L-thyronine sulfate + iodide + A
Not balanced or not checked.

The same reaction in each source database:
- Rhea 83835: 3,3',5'-triiodo-L-thyronine sulfate + iodide + A + H(+) = L-thyroxine sulfate + AH2
